p-cymene degradation

Source: MetaCyc pathway diagram

Identifier: PWY-5266

Processes:
1. p-cymene + 2 H+ + 2 a reduced ferredoxin [iron-sulfur] cluster + O2 => H2O + 4-isopropylbenzyl alcohol + 2 an oxidized ferredoxin [iron-sulfur] cluster
   catalysed by: CymAa
2. 4-isopropylbenzyl alcohol + NAD+ => NADH + p-cumic aldehyde + H+
   catalysed by: CymB
3. H2O + NAD+ + p-cumic aldehyde => 2 H+ + NADH + p-cumate
   catalysed by: CymC
4. NADH + p-cumate + O2 + H+ => (2R,3S)-2,3-dihydroxy-2,3-dihydro-p-cumate + NAD+
   catalysed by: p-cumate 2,3-dioxygenase (CmtAd, CmtAc, CmtAb, CmtAa)
5. NAD+ + (2R,3S)-2,3-dihydroxy-2,3-dihydro-p-cumate => NADH + H+ + 2,3-dihydroxy-p-cumate
   catalysed by: CmtB
6. 2,3-dihydroxy-p-cumate + O2 => H+ + 2-hydroxy-3-carboxy-6-oxo-7-methylocta-2,4-dienoate
   catalysed by: CmtC
7. 2-hydroxy-3-carboxy-6-oxo-7-methylocta-2,4-dienoate + H+ => CO2 + 2-hydroxy-7-methyl-6-oxo-2,4-octadienoate
   catalysed by: CmtD
8. 2-hydroxy-7-methyl-6-oxo-2,4-octadienoate + H2O => isobutanoate + (2Z)-2-hydroxypenta-2,4-dienoate + H+
   catalysed by: CmtE; HbpD
9. (2Z)-2-hydroxypenta-2,4-dienoate + H2O => (S)-4-hydroxy-2-oxopentanoate
   catalysed by: MhpD (needs or is activated by Mn2+) (inhibited by oxalate); AhdF (needs or is activated by Mg2+) (inhibited by Hg2+); TodG; CnbE; 2-oxopent-4-enoate hydratase; XylJ
10. (S)-4-hydroxy-2-oxopentanoate <=> pyruvate + acetaldehyde
   catalysed by: 4-hydroxy-2-oxovalerate aldolase; DmpG (needs or is activated by Mn2+) (inhibited by Zn2+, NADH); MhpE; CmtG; XylK; TodH
11. acetaldehyde + coenzyme A + NAD+ <=> NADH + acetyl-CoA + H+
   catalysed by: aldehyde dehydrogenase; acetaldehyde dehydrogenase; AdhE; AdhE (needs or is activated by Fe2+, NAD+, a thiol, 3-pyridinecarboxaldehyde adenine dinucleotide) (inhibited by guaiacol, benzaldehyde, ADP-D-ribose, AMP); MhpF; DmpF; TodI; 133318 [chloroplast]; CmtH; EutE
